A human disease entry

Genes:
  ACTB (actin beta)

Pathways:
  Cytoskeleton in muscle cells (hsa04820)
  Cytoskeleton in muscle cells (hsa04820)

Networks:
  Cytoskeleton in muscle cells (nt06539)
  Cytoskeleton in neurons (nt06541)

This disease is Becker nevus syndrome.
KEGG disease H02716
Category: Congenital malformation

Becker nevus syndrome (BNS) is a epidermal nevus syndrome characterized by the presence of a particular type of organoid epithelial nevus showing circumscribed hyperpigmentation with hypertrichosis, and developmental abnormalities of different organ systems. It has been identified that mutations in ACTB, encoding for beta-actin, are associated with BNS.

Classification:
  Human diseases in ICD-11 classification > 20 Developmental anomalies > Structural developmental anomalies primarily affecting one body system > Structural developmental anomalies of the skin > Developmental hamartomata of the epidermis and epidermal appendages > LC02  Complex epidermal hamartoma
  Pathway-based classification of diseases > Cellular process > nt06539  Cytoskeleton in muscle cells
  Pathway-based classification of diseases > Cellular process > nt06541  Cytoskeleton in neurons

Cross-references:
  ICD-11: LC02
  MeSH: C565735
  OMIM: 604919

References:
  Happle R and Koopman RJ. Becker nevus syndrome. Am J Med Genet 68:357-61 (1997) PMID:9024572
  Cai ED et al. Postzygotic Mutations in Beta-Actin Are Associated with Becker's Nevus and Becker's Nevus Syndrome. J Invest Dermatol 137:1795-1798 (2017) doi:10.1016/j.jid.2017.03.017
